RHEA:21612: gluconate/galactonate dehydratase

Enzyme classification: EC 4.2.1.140, gluconate/galactonate dehydratase; EC 4.2.1.39, gluconate dehydratase
Equation: D-gluconate = 2-dehydro-3-deoxy-D-gluconate + H2O
Left side:
- D-gluconate: CHEBI:18391; formula C6H11O7, charge -1; SMILES O=C([O-])[C@H](O)[C@@H](O)[C@H](O)[C@H](O)CO
Right side:
- 2-dehydro-3-deoxy-D-gluconate: CHEBI:57990; formula C6H9O6, charge -1; SMILES O=C([O-])C(=O)C[C@H](O)[C@H](O)CO
- H2O [water]: CHEBI:15377; formula H2O, charge 0; SMILES O
Reaction SMILES (left to right): O=C([O-])[C@H](O)[C@@H](O)[C@H](O)[C@H](O)CO>>O=C([O-])C(=O)C[C@H](O)[C@H](O)CO.[H]O[H]
Status: approved, chemically balanced.
Gene Ontology function: GO:0047929 gluconate dehydratase activity
Cross-references: MetaCyc GLUCONATE-DEHYDRATASE-RXN; KEGG R01538

Enzymes curated in Swiss-Prot (11 proteins, 11 organisms):
- Caulobacter vibrioides (strain ATCC 19089 / CIP 103742 / CB 15) (Caulobacter crescentus): xylD, D-xylonate dehydratase (Q9A9Z2; experimental; PMID:27102126)
- Chromohalobacter israelensis (strain ATCC BAA-138 / DSM 3043 / CIP 106854 / NCIMB 13768 / 1H11) (Chromohalobacter salexigens): manD, D-galactonate dehydratase family member ManD (Q1QT89; experimental; PMID:24697546)
- Halomonas elongata (strain ATCC 33173 / DSM 2581 / NBRC 15536 / NCIMB 2198 / 1H9): rspA, D-galactonate dehydratase family member RspA (E1V4Y0; experimental; PMID:24697546)
- Musicola paradisiaca (strain Ech703) (Dickeya paradisiaca) (Dickeya dadantii): Dd703_0947, D-galactonate dehydratase family member Dd703_0947 (C6CBG9; experimental; PMID:24697546)
- Pantoea ananatis (strain LMG 20103): rspA, D-galactonate dehydratase family member RspA (D4GJ14; experimental; PMID:24697546)
- Picrophilus torridus (strain ATCC 700027 / DSM 9790 / JCM 10055 / NBRC 100828 / KAW 2/3): gad, D-gluconate/D-galactonate dehydratase (Q6L1T2; experimental; PMID:20023024)
- Saccharolobus solfataricus (strain ATCC 35092 / DSM 1617 / JCM 11322 / P2) (Sulfolobus solfataricus): gad, D-gluconate/D-galactonate dehydratase (Q97U27; experimental; PMID:15474024, PMID:15509194)
- Salmonella enteritidis PT4 (strain P125109): SEN1436, D-galactonate dehydratase family member SEN1436 (B5R541; experimental; PMID:24697546)
- Salmonella virchow (strain SL491): SeV_A0456, D-galactonate dehydratase family member SeV_A0456 (B5QBD4; experimental; PMID:24697546)
- Streptomyces bingchenggensis (strain BCW-1): SBI_01856, D-galactonate dehydratase family member SBI_01856 (D7BPX0; experimental; PMID:24697546)
- Thermoproteus tenax: gad, D-gluconate dehydratase (Q704D2; experimental; PMID:15869466)

Literature: PMID:20023024, PMID:5383859, PMID:4772682
